A compound

## Properties
* Formula: C23H29ClFN3O4
* Exact mass: 465.1831
* Mol weight: 465.94

This compound is Cisapride.
KEGG compound C06910

## Comment
* Same as: D00274

## Cross-references
* CAS: 81098-60-4
* PubChem: 9127
* ChEBI: 3720
* NIKKAJI: J299.805J
